Reaction: NAD+ + 1-Hexanol <-> NADH + H+ + Hexanal (SABIO-RK)
MetaNetX Reaction: MNXR115960
Rhea Reaction: 60975
MetaCyc Reaction: HEXANOL-RXN

Candida intermedia: aldehyde reductase (EC 1.1.1.21). Source: Multiple forms of xylose reductase in Candida intermedia: comparison of their functional properties using quantitative structure-activity relationships, steady-state kinetic analysis, and pH studies (PMID 14690376).
  - 1-Hexanol + NAD+ => NADH + Hexanal; concentration(NADH) 0.00022 M, kcat/Km(Hexanal) 690 M^-1 s^-1
Equus caballus: alcohol dehydrogenase (EC 1.1.1.1), P00327. Source: Alpha-isoenzyme of alcohol dehydrogenase from monkey liver. Cloning, expression, mechanism, coenzyme, and substrate specificity (PMID 1618764).
  - 1-Hexanol + NAD+ => H+ + NADH + Hexanal; tissue liver; rate law Random Bi Bi; pH 7.3, 30 °C; concentration(1-Hexanol) 3.3e-05 to 0.0003 M, concentration(NAD+) 0.001 M, kcat 3.8 s^-1, Km(1-Hexanol) 7.6e-05 M
Equus caballus: alcohol dehydrogenase (EC 1.1.1.1), P00327. Source: Comparison of three classes of human liver alcohol dehydrogenase. Emphasis on different substrate binding pockets (PMID 2226453).
  - 1-Hexanol + NAD+ => H+ + Hexanal + NADH; tissue liver; pH 10, 25 °C; Km(1-Hexanol) 0.00013 M, kcat/Km(1-Hexanol) 4.167e+04 M^-1 s^-1, concentration(NAD+) 0.0024 M, kcat 5.5 s^-1
Homo sapiens: alcohol dehydrogenase (EC 1.1.1.1), ADH1B (P00325). Source: Comparison of three classes of human liver alcohol dehydrogenase. Emphasis on different substrate binding pockets (PMID 2226453).
  - 1-Hexanol + NAD+ => NADH + Hexanal + H+; tissue liver; pH 10, 25 °C; Km(1-Hexanol) 5.7e-05 M, kcat/Km(1-Hexanol) 1.05e+04 M^-1 s^-1, concentration(NAD+) 0.0024 M, kcat 0.6 s^-1
Homo sapiens: alcohol dehydrogenase (EC 1.1.1.1), ADH1B (P00325). Source: Purification and steady-state kinetic characterization of human liver beta 3 beta 3 alcohol dehydrogenase (PMID 2819035).
  - NAD+ + 1-Hexanol => H+ + NADH + Hexanal; tissue liver
  - NAD+ + 1-Hexanol => H+ + Hexanal + NADH; tissue liver
  - NAD+ + 1-Hexanol => Hexanal + H+ + NADH; tissue liver
Homo sapiens: alcohol dehydrogenase (EC 1.1.1.1), ADH1C (P00326). Source: Comparison of three classes of human liver alcohol dehydrogenase. Emphasis on different substrate binding pockets (PMID 2226453).
  - 1-Hexanol + NAD+ => H+ + NADH + Hexanal; tissue liver; pH 10, 25 °C; concentration(NAD+) 0.0024 M, kcat 5.167 s^-1, kcat/Km(1-Hexanol) 1.033e+05 M^-1 s^-1, Km(1-Hexanol) 5e-05 M
Homo sapiens: alcohol dehydrogenase (EC 1.1.1.1), ADH4 (P08319). Source: The specificity of alcohol dehydrogenase with cis-retinoids. Activity with 11-cis-retinol and localization in retina (PMID 15096205).
  - NAD+ + 1-Hexanol => Hexanal + NADH
  values for mutant M141L isoenzyme ADH4, pH 7.5, 25.0 °C: Km(1-Hexanol) 4.8e-05 M, kcat(1-Hexanol) 7.333 s^-1, kcat/Km(1-Hexanol) 1.524e+05 M^-1 s^-1
Homo sapiens: alcohol dehydrogenase (EC 1.1.1.1), ADH5 (P11766). Source: Hydrophobic anion activation of human liver chi chi alcohol dehydrogenase (PMID 2043614).
  - NAD+ + 1-Hexanol => H+ + Hexanal + NADH; tissue liver; cofactor Zn2+; rate law Michaelis-Menten; pH 10, 25 °C; concentration(NAD+) 0.0025 M, kcat/Km(1-Hexanol) 266.7 M^-1 s^-1, Km(1-Hexanol) 0.0082 M, kcat 0.5167 s^-1
Homo sapiens: alcohol dehydrogenase (EC 1.1.1.1), ADH5 (P11766). Source: Comparison of three classes of human liver alcohol dehydrogenase. Emphasis on different substrate binding pockets (PMID 2226453).
  - 1-Hexanol + NAD+ => H+ + NADH + Hexanal; tissue liver; pH 10, 25 °C; concentration(NAD+) 0.0024 M, kcat 2.167 s^-1, Km(1-Hexanol) 0.0082 M, kcat/Km(1-Hexanol) 266.7 M^-1 s^-1
Macaca mulatta: alcohol dehydrogenase (EC 1.1.1.1), ADH1A (P28469). Source: Alpha-isoenzyme of alcohol dehydrogenase from monkey liver. Cloning, expression, mechanism, coenzyme, and substrate specificity (PMID 1618764).
  - 1-Hexanol + NAD+ => H+ + NADH + Hexanal; tissue liver; rate law Random Bi Bi; recombinant; pH 7.3, 30 °C; Km(1-Hexanol) 3.2e-05 M, concentration(NAD+) 0.002 M, kcat 1.6 s^-1, concentration(1-Hexanol) 3e-05 to 0.0003 M
Mesocricetus auratus: alcohol dehydrogenase (EC 1.1.1.1). Source: Isolation and characterization of three alcohol dehydrogenase isozymes from Syrian golden hamsters (PMID 8730210).
  - NAD+ + 1-Hexanol => NADH + Hexanal; tissue liver; rate law Michaelis-Menten; pH 10, 25 °C; kcat/Km(1-Hexanol) 7e+04 M^-1 s^-1, kcat 2.8 s^-1, concentration(unknown compound) 1e-09 to 1e-08 M, concentration(NAD+) 0.0024 M, Km(1-Hexanol) 4e-05 M
  - NAD+ + 1-Hexanol => Hexanal + NADH; tissue liver; rate law Michaelis-Menten; pH 10, 25 °C; kcat/Km(1-Hexanol) 1.017e+05 M^-1 s^-1, kcat 2.35 s^-1, concentration(unknown compound) 1e-09 to 1e-08 M, Km(1-Hexanol) 2e-05 M, concentration(NAD+) 0.0024 M
  - 1-Hexanol + NAD+ => NADH + Hexanal; tissue testis; rate law Michaelis-Menten; pH 10, 25 °C; kcat 4.083 s^-1, concentration(NAD+) 0.0024 M, kcat/Km(1-Hexanol) 1.567e+04 M^-1 s^-1, concentration(unknown compound) 1e-09 to 1e-08 M, Km(1-Hexanol) 0.00026 M
Mus musculus: alcohol dehydrogenase (EC 1.1.1.1), Adh1 (P00329). Source: The specificity of alcohol dehydrogenase with cis-retinoids. Activity with 11-cis-retinol and localization in retina (PMID 15096205).
  - NAD+ + 1-Hexanol => Hexanal + NADH; recombinant; pH 7.5, 25 °C; kcat 0.45 ± 0.01667 s^-1, Km(1-Hexanol) 8.5e-05 ± 3e-06 M, concentration(NAD+) 0.0003 M, kcat/Km(1-Hexanol) 5250 ± 250 M^-1 s^-1
  - NAD+ + 1-Hexanol => NADH + Hexanal; recombinant; pH 10.5, 25 °C; kcat/Km(1-Hexanol) 6.033e+05 ± 1.167e+05 M^-1 s^-1, concentration(NAD+) 0.0003 M, kcat 3.833 ± 0.08333 s^-1, Km(1-Hexanol) 6e-06 ± 1e-06 M
Mus musculus: alcohol dehydrogenase (EC 1.1.1.1), Adh4 (Q9QYY9). Source: The specificity of alcohol dehydrogenase with cis-retinoids. Activity with 11-cis-retinol and localization in retina (PMID 15096205).
  - 1-Hexanol + NAD+ => NADH + Hexanal; recombinant; pH 7.5, 25 °C; kcat/Km(1-Hexanol) 1.617e+04 ± 1500 M^-1 s^-1, Km(1-Hexanol) 0.0019 ± 0.0001 M, kcat 30.83 ± 8.333 s^-1, concentration(NAD+) 0.0024 M
  - 1-Hexanol + NAD+ => NADH + Hexanal; recombinant; pH 10.5, 25 °C; Km(1-Hexanol) 0.00063 ± 3e-05 M, kcat 86.5 ± 1.75 s^-1, concentration(NAD+) 0.0024 M, kcat/Km(1-Hexanol) 1.372e+05 ± 6667 M^-1 s^-1
Saccharomyces cerevisiae: alcohol dehydrogenase (NADP+) (EC 1.1.1.2). Source: Purification and characterization of a novel NADP-dependent branched-chain alcohol dehydrogenase from Saccharomyces cerevisiae (PMID 9327572).
  - NADH + H+ + Hexanal => NAD+ + 1-Hexanol; rate law Substrate inhibition; pH 6.7, 30 °C; Ki(Hexanal) 0.0028 M, kcat/Km(Hexanal) 6.1e+04 M^-1 s^-1, Km(Hexanal) 0.00083 M, kcat 50.1 s^-1, concentration(NADH) 0.00015 M